Enolase (gene ENO, UniProt B4RBW1, HMDBP13316); also called 2-phospho-D-glycerate hydro-lyase, 2-phosphoglycerate dehydratase

Organism: Phenylobacterium zucineum HLK1
EC: 4.2.1.11
Specific function: Catalyzes the reversible conversion of 2-phosphoglycerate into phosphoenolpyruvate. It is essential for the degradation of carbohydrates via glycolysis.
Domains: Enolase_C (PF00113), Enolase_N (PF03952)

Pathways:
Biosynthesis of amino acids (map01230); Biosynthesis of secondary metabolites (map01110); Carbon metabolism (map01200); glycolysis; Glycolysis / Gluconeogenesis (map00010); Methane metabolism (map00680); Microbial metabolism in diverse environments (map01120); RNA degradation (map03018)

Gene Ontology:
Biological process: glycolysis
Cellular component: cell surface; extracellular region; phosphopyruvate hydratase complex
Molecular function: phosphopyruvate hydratase activity; magnesium ion binding

References:
PMID 18700039